MNXR200756: reaction in the MetaNetX namespace

Reaction: hexadecanoyl-CoA (MNXM1106160) + 9-cis-retinol (MNXM1363775) = CoA (MNXM727276) + 9-cis-retinyl hexadecanoate (MNXM745610)
Mass and charge balanced.
Compounds:
- hexadecanoyl-CoA (MNXM1106160; chebi:57379), C37H62N7O17P3S, charge -4, SMILES CCCCCCCCCCCCCCCC(=O)SCCNC(=O)CCNC(=O)[C@H](O)C(C)(C)COP(=O)([O-])OP(=O)([O-])OC[C@H]1O[C@@H](N2C=NC3=C2N=CN=C3N)[C@H](O)[C@@H]1OP(=O)([O-])[O-]
- 9-cis-retinol (MNXM1363775; chebi:78272), C20H30O, charge 0, SMILES CC1=C(/C=C/C(C)=C\C=C\C(C)=C\CO)C(C)(C)CCC1
- CoA (MNXM727276; chebi:57287), C21H32N7O16P3S, charge -4, SMILES CC(C)(COP(=O)([O-])OP(=O)([O-])OC[C@H]1O[C@@H](N2C=NC3=C2N=CN=C3N)[C@H](O)[C@@H]1OP(=O)([O-])[O-])[C@@H](O)C(=O)NCCC(=O)NCCS
- 9-cis-retinyl hexadecanoate (MNXM745610; chebi:138725), C36H60O2, charge 0, SMILES CCCCCCCCCCCCCCCC(=O)OC/C=C(C)/C=C/C=C(C)\C=C\C1=C(C)CCCC1(C)C

The same reaction in each source database:
- Rhea 55328: 9-cis-retinol + hexadecanoyl-CoA = 9-cis-retinyl hexadecanoate + CoA
